MYSM1: pathway-derived functional interactions
Reactome functional interaction network. Organism: Homo sapiens.

- MYSM1 is functionally linked, without direction, to [same complex] EP300, KAT2B.